Regulon: Zur regulon
Organism: Roseovarius nubinhibens ISM
Source: RegPrecise 3
Regulator type: Transcription factor
Regulation mode: repressor
Size: 6 genes in 4 operons
Method: comparative genomics reconstruction; positions are relative to the first gene's start codon
Biological process: Zinc homeostasis
Effector: Zinc ion, (Zn2+)
Regulator family: FUR
Regulator locus tag: ISM_14175
Regulog: Zur - Rhodobacterales

Regulated operons:
Operon yciC
  Site: GTGATGTTATACTATAACAGATT at -71 (score 5.4)
  yciC (ISM_00325): Putative zinc chaperone, COG0523 family
Operon znuA
  Site: GATATGTTATATTATCTCATCTA at -115 (score 5.5)
  znuA (ISM_14180): Zinc ABC transporter, periplasmic-binding protein ZnuA
Operon zur-znuC-znuB
  Site: TAGATGAGATAATATAACATATC at -54 (score 5.6)
  zur (ISM_14175): Zinc uptake regulation protein Zur
  znuC (ISM_14170): Zinc ABC transporter, ATP-binding protein ZnuC
  znuB (ISM_14165): Zinc ABC transporter, inner membrane permease protein ZnuB
Operon zinT
  Site: GCTACGTTATATCATAACTACTT at -34 (score 5.2)
  zinT (ISM_05645): Candidate zinc-binding lipoprotein ZinT
